Pathway: L-fucose metabolism
Organism: Klebsiella pneumoniae subsp. pneumoniae (strain ATCC 700721 / MGH 78578)

Class: Carbohydrate metabolism

Member: L-fucose mutarotase, gene fucU (KPN78578_30950), UniProt A6TD85, EC 5.1.3.29
  alpha-L-fucose = beta-L-fucose [RHEA:25580]
  Location: Cytoplasm
  Function: Involved in the anomeric conversion of L-fucose.
  Evidence for the pathway: by sequence model
